Organism: Homo sapiens
Source: PhosphoSitePlus regulatory sites

Modified sites with a known effect (17):
- Y44 phosphorylation: ISGRKLFyVHYIDFN | domain Tudor-knot | function: molecular association, regulation; phosphorylation; enzymatic activity, induced | process: cell cycle regulation; DNA repair, induced; transcription, induced | protein binding: H3 (induced); AGO2 (induced) | other binding: DNA (induced) | note: ATM autophosphorylation ; Induces MVC viral replication | PMID 23708966; 26822153; 38349085
- S86 phosphorylation: TKNGLPGsRPGSPER | function: activity, induced; acetylation; protein stabilization | process: DNA repair, induced; apoptosis, induced; transcription, induced; transcription, altered | PMID 16103124; 21658600; 30297459; 30704899
- S90 phosphorylation: LPGSRPGsPEREVPA | function: acetylation; protein stabilization; intracellular localization; enzymatic activity, induced; phosphorylation | process: cell cycle regulation; DNA repair, induced; transcription, altered | PMID 16103124; 21658600; 26829474; 30297459
- K104 acetylation: ASAQASGkTLPIPVQ | function: protein degradation; intracellular localization | process: apoptosis, altered | note: HDAC3 increased the TIP60 half-life, and the ubiquitination level of TIP60, nuclear localization, cytoplasm and nucleus with HDAC3 expressed, TIP60 deacetylation increases its resistance to apoptosis | PMID 25301942
- S119 O-GlcNAc: TKNGLPGsRPGSPER | function: protein stabilization | process: transcription, induced | note: accelerates EMT, HCC metastasis; inhibition of ubiquitylation;  activation of TWIST1 by O-GlcNAcylation of TIP60 | PMID 34650217
- K120 acetylation: TLRFNLPkEREAIPG | function: protein degradation; intracellular localization | process: apoptosis, altered | note: HDAC3 increased the TIP60 half-life, and the ubiquitination level of TIP60, nuclear localization, cytoplasm and nucleus with HDAC3 expressed, TIP60 deacetylation increases its resistance to apoptosis | PMID 25301942
- K148 acetylation: QPNHRSTkRKVEVVS | function: protein degradation; intracellular localization | process: apoptosis, altered | note: HDAC3 increased the TIP60 half-life, and the ubiquitination level of TIP60, nuclear localization, cytoplasm and nucleus with HDAC3 expressed, TIP60 deacetylation increases its resistance to apoptosis | PMID 25301942
- K150 acetylation: NHRSTKRkVEVVSPA | function: protein degradation; intracellular localization | process: apoptosis, altered | note: HDAC3 increased the TIP60 half-life, and the ubiquitination level of TIP60, nuclear localization, cytoplasm and nucleus with HDAC3 expressed, TIP60 deacetylation increases its resistance to apoptosis | PMID 25301942
- T158 phosphorylation: VEVVSPAtPVPSETA | function: protein stabilization; acetylation; ubiquitination; intracellular localization; phosphorylation; enzymatic activity, induced | process: carcinogenesis, inhibited; apoptosis, induced; cell growth, inhibited; transcription, induced; signaling pathway regulation | note: induces p53-PUMA; induces p53 acetylation; inhibits ubiquitination, induces acetylation of its substrates H4 and ATM and induces phosphorylation of itself at S199; increases acetylation of MAPKAPK5 at K364, oncogene-induced senescence | PMID 23685072; 25544752; 36280132
- K187 acetylation: VAAQPGRkRKSNCLG | function: protein degradation; intracellular localization | process: apoptosis, altered | note: HDAC3 increased the TIP60 half-life, and the ubiquitination level of TIP60, nuclear localization, cytoplasm and nucleus with HDAC3 expressed, TIP60 deacetylation increases its resistance to apoptosis | PMID 25301942
- K189 acetylation: AQPGRKRkSNCLGTD | function: protein degradation; intracellular localization | process: apoptosis, altered | note: HDAC3 increased the TIP60 half-life, and the ubiquitination level of TIP60, nuclear localization, cytoplasm and nucleus with HDAC3 expressed, TIP60 deacetylation increases its resistance to apoptosis | PMID 25301942
- S199 phosphorylation: CLGTDEDsQDSSDGI | function: protein stabilization; acetylation; enzymatic activity, induced | note: induces autoacetylation, delays degradation | PMID 36280132
- K268 acetylation: YLCEFCLkYGRSLKC | domain zf-MYST | function: protein degradation | process: apoptosis, inhibited | note: Tip60 targeting by HIV Tat | PMID 16001085
- K282 acetylation: CLQRHLTkCDLRHPP | domain zf-MYST | function: protein degradation | process: apoptosis, inhibited | note: Tip60 targeting by HIV Tat | PMID 16001085
- Y294 phosphorylation: HPPGNEIyRKGTISF | domain MOZ_SAS | function: molecular association, regulation; acetylation; intracellular localization; enzymatic activity, inhibited | process: cell cycle regulation; apoptosis, induced | protein binding: Fe65 (induced) | PMID 24044023
- K430 sumoylation: LEILMGLkSESGERP | domain MOZ_SAS | function: molecular association, regulation; intracellular localization; phosphorylation; enzymatic activity, induced | process: carcinogenesis, induced; DNA repair, induced; apoptosis, inhibited | protein binding: DNAPK (disrupted) | PMID 17704809; 32832608
- K451 sumoylation: ISEITSIkKEDVIST | domain MOZ_SAS | function: intracellular localization; enzymatic activity, induced | process: DNA repair, induced | PMID 17704809

Protein: KAT5 (lysine acetyltransferase 5)
Protein type: ACETYLTRANSFERASE; Acetyltransferase; EC 2.3.1.48; Nuclear receptor co-regulator; Nucleolus
UniProt: Q92993
